Left side:
- (6S)-5-methyl-5,6,7,8-tetrahydrofolate [(6S)-5-methyltetrahydrofolate(2−)] (inside): CHEBI:18608; formula C20H23N7O6, charge -2; SMILES CN1c2c(nc(N)[nH]c2=O)NC[C@@H]1CNc1ccc(C(=O)N[C@@H](CCC(=O)[O-])C(=O)[O-])cc1
- H(+) [hydron] (inside): CHEBI:15378; formula H, charge 1; SMILES [H+]
Right side:
- (6S)-5-methyl-5,6,7,8-tetrahydrofolate [(6S)-5-methyltetrahydrofolate(2−)] (outside): CHEBI:18608; formula C20H23N7O6, charge -2; SMILES CN1c2c(nc(N)[nH]c2=O)NC[C@@H]1CNc1ccc(C(=O)N[C@@H](CCC(=O)[O-])C(=O)[O-])cc1
- H(+) [hydron] (outside): CHEBI:15378; formula H, charge 1; SMILES [H+]
Reaction SMILES (left to right): CN1C2=C(N=C(N)NC2=O)NC[C@@H]1CNC1=CC=C(C(=O)N[C@@H](CCC(=O)[O-])C(=O)[O-])C=C1.[H+]>>CN1C2=C(N=C(N)NC2=O)NC[C@@H]1CNC1=CC=C(C(=O)N[C@@H](CCC(=O)[O-])C(=O)[O-])C=C1.[H+]
Status: approved, transport across a membrane, chemically balanced.

Enzymes curated in Swiss-Prot (8 proteins, 8 organisms):
- Mus musculus (Mouse): Slc46a1, Proton-coupled folate transporter (Q6PEM8; experimental; PMID:17962486)
- Bos taurus (Bovine): SLC46A1, Proton-coupled folate transporter (Q05B81; by similarity)
- Danio rerio (Zebrafish) (Brachydanio rerio): slc46a1, Proton-coupled folate transporter (Q7ZWG6; by similarity)
- Gallus gallus (Chicken): SLC46A1, Proton-coupled folate transporter (F1NJ67; by similarity)
- Homo sapiens (Human): SLC46A1, Proton-coupled folate transporter (Q96NT5; by similarity)
- Plasmodium falciparum (isolate 3D7): PF3D7_1116500, Folate transporter 2 (Q8IIK1; curator inference; PMID:21998306)
- Rattus norvegicus (Rat): Slc46a1, Proton-coupled folate transporter (Q5EBA8; by similarity)
- Xenopus laevis (African clawed frog): slc46a1, Proton-coupled folate transporter (Q6DCX5; by similarity)

Literature: PMID:17962486

These participants make up RHEA:70167: (6S)-5-methyl-5,6,7,8-tetrahydrofolate(in) + H(+)(in) = (6S)-5-methyl-5,6,7,8-tetrahydrofolate(out) + H(+)(out)
